SynGO synapse annotation of Stx1a
Organism: Rattus norvegicus
Type: Gene Ontology causal activity model
Rationale: Figure 5: The transmembrane Syntaxin 1A is enriched in the synaptic vesicle fraction. Experimental description: Result section, First sentence: To isolate docking complexes from RAT brain, we first prepared synaptosomes and subjected them to limited proteolysis to dissociate pre- and postsynaptic membranes

Annotated activities:
1. activity of Stx1a [cell fractionation: PMID 23622064]
   occurs in: synaptic vesicle membrane [PMID 23622064]

Gene products: Stx1a